Pathway figure: A schematic representation of the flavonoid biosynthetic pathway leading to anthocyanins
Paper: Effect of Red and Blue Light on Anthocyanin Accumulation and Differential Gene Expression in Strawberry (Fragaria × ananassa). Yunting Zhang, et al. Molecules. 2018 Apr;23(4):820. PMC6017741, Figure 6
Automatic matches of the figure's words to Homo sapiens gene names (unchecked): PTPRF, LYST

Caption: A schematic representation of the flavonoid biosynthetic pathway leading to anthocyanins. The expression pattern of each structural gene involved in anthocyanin synthesis in BL, WL, and RL is arranged from left to right. WL, RL, and BL indicates samples treated by white light, red light, and blue light, respectively. The color scale represents re-processed log10 (FPKM+1) using Pheatmap, representing the relative expression level. The expression variance for each gene is indicated by colors ranging from low (blue) to high (red).
